Regulon: IscR regulon
Organism: Actinobacillus pleuropneumoniae serovar 7 str. AP76
Source: RegPrecise 3
Regulator type: Transcription factor
Regulation mode: activator (repressor)
Size: 11 genes in 2 operons
Method: comparative genomics reconstruction; positions are relative to the first gene's start codon
Biological process: Iron-sulfur cluster biogenesis
Effector: Iron-sulfur cluster redox state
Regulator family: Rrf2
Regulator locus tag: APP7_0990
Regulog: IscR - Pasteurellales

Regulated operons:
- nfuA. Site: ATATCCGATAAATTTAGTCAATTAA at -49 (score 5.6). Genes: nfuA (APP7_0151): NfuA Fe-S protein maturation.
- iscR-iscS-iscU-iscA-hscB-NT05HA_2059-DUF2625-hscA-fdx-yfhJ. Site: ATTCTTGACTGTAACAGTCAGGTAT at -83 (score 5.9). Genes: iscR (APP7_0990): Iron-sulfur cluster regulator IscR; iscS (APP7_0989): Cysteine desulfurase (EC 2.8.1.7), IscS subfamily; iscU (APP7_0988): Iron-sulfur cluster assembly scaffold protein IscU; iscA (APP7_0987): Iron binding protein IscA for iron-sulfur cluster assembly; hscB (APP7_0986): Chaperone protein HscB; NT05HA_2059 (APP7_0985): Conserved hypothetical protein; DUF2625 (APP7_0984): conserved hypothetical protein, DUF2625; hscA (APP7_0983): Chaperone protein HscA; fdx (APP7_0982): ferredoxin, 2Fe-2S type, ISC system; yfhJ (APP7_0981): putative Fe-S cluster assembly protein.
